Pathway figure: Proposed model of Tie2 cell-autonomous effect in PCs
Paper: The angiopoietin-Tie2 pathway regulates Purkinje cell dendritic morphogenesis in a cell-autonomous manner. Robert Luck, et al. Cell Rep. ;36(7):109522-109522. PMC9110807, F7
Automatic matches of the figure's words to Mus musculus gene names (unchecked): Ecs, Ang2, pc

Caption: During development of the mouse cerebellum, Ang1 expressed by neural cells and Ang2 expressed by ECs signal to Tie2, expressed in PCs to modulate dendritic morphogenesis and electrophysiological properties. Angiopoietin ligands expressed during the postnatal development also contribute to the proper formation of the vasculature in the cerebellum, via Tie2 signaling in ECs.
